Ddx10: innate immunity interactions
Curated in InnateDB. Organism: Mus musculus.

- Eed interacts with Ddx10 (physical association). coimmunoprecipitation, stem cell, embryo, PMID 24457600; affinity chromatography technology, PMID 24457600